Pathway figure: Canonical Wnt/beta‐catenin signaling pathway
Paper: MMP‐7, ‐8, ‐9, E‐cadherin, and beta‐catenin expression in 34 ameloblastoma cases. Jetta Kelppe, et al. Clin Exp Dent Res. 2021 Feb;7(1):63-69. PMC7853880, F1
Candidate Homo sapiens genes, from OCR of the figure and alias matching: LRP6, LRP5, GSK3B, CTNNB1, APC, JUN, MYC

Caption: The canonical Wnt/beta‐catenin signaling pathway. Accumulation of beta‐catenin into the cytoplasm or nucleus of the cell helps maintain the stemness of cells, prompts tumorigenic qualities, and enhances cancer cell proliferation and survival. Beta‐catenin activity is controlled by numerous binding partners that affect stability, cellular localization, and transcriptional activity. Modified from Shang et al. (). APC, adenomatous polyposis coli; Axin, scaffold protein; GSK3, glycogen synthase kinase 3; LPR5/6, lipopolysaccharide like receptor protein 5/6; P, phosphorylation; TCF/LEF, T‐cell factor/lymphoid enhancing factor
